Reactions and enzymes of one metabolic pathway
1. 2 ATP + L-glutamine + hydrogencarbonate + H2O = 2 ADP + phosphate + L-glutamate + carbamoyl phosphate
   enzyme: carbamoyl-phosphate synthase (ammonia) (EC 6.3.4.16) [Homo sapiens CPS1, CAD; Mus musculus Cps1, Cad; Saccharomyces cerevisiae S288C CPA2, URA2; Escherichia coli K-12 carB; Arabidopsis thaliana CARB; Bacillus subtilis subsp. subtilis str. 168 pyrAB, carB]; carbamoyl-phosphate synthase (glutamine-hydrolysing) (EC 6.3.5.5) [Homo sapiens CAD; Mus musculus Cad; Saccharomyces cerevisiae S288C CPA1, CPA2, URA2; Escherichia coli K-12 carA, carB; Arabidopsis thaliana CARA, CARB; Bacillus subtilis subsp. subtilis str. 168 pyrAA, pyrAB, carA, carB]
   note: multi-step reaction (see R00256+R10948+R10949+R01395); natural substrates, multi-step reaction
   ids: KEGG R00575; MetaCyc CARBPSYN-RXN; SABIO-RK 203; BRENDA BR152
2. N2-acetyl-L-ornithine + H2O = acetate + L-ornithine
   enzyme: N-acyl-aliphatic-L-amino acid amidohydrolase (EC 3.5.1.14) [Homo sapiens ACY1, PM20D1; Mus musculus Acy1, Pm20d1]; acetylornithine deacetylase (EC 3.5.1.16) [Escherichia coli K-12 argE; Arabidopsis thaliana At4g17830]; acyl-lysine deacylase (EC 3.5.1.17); acetylcitrulline deacetylase (EC 3.5.1.B4); glutamate N-acetyltransferase (EC 2.3.1.35) [Saccharomyces cerevisiae S288C ARG7; Arabidopsis thaliana At2g37500; Bacillus subtilis subsp. subtilis str. 168 argJ]
   note: natural substrates
   ids: KEGG R00669; MetaCyc ACETYLORNDEACET-RXN; SABIO-RK 1049; BRENDA BR19236
3. N2-acetyl-L-ornithine + L-glutamate = L-ornithine + N-acetyl-L-glutamate
   enzyme: glutamate N-acetyltransferase (EC 2.3.1.35) [Saccharomyces cerevisiae S288C ARG7; Arabidopsis thaliana At2g37500; Bacillus subtilis subsp. subtilis str. 168 argJ]
   note: natural substrates
   ids: KEGG R02282; MetaCyc GLUTAMATE-N-ACETYLTRANSFERASE-RXN; SABIO-RK 2247; BRENDA BR44035
4. N2-acetyl-L-ornithine + 2-oxoglutarate = N-acetyl-L-glutamate 5-semialdehyde + L-glutamate
   enzyme: acetylornithine transaminase (EC 2.6.1.11) [Saccharomyces cerevisiae S288C ARG8; Escherichia coli K-12 argD; Arabidopsis thaliana WIN1; Bacillus subtilis subsp. subtilis str. 168 argD]; ornithine aminotransferase (EC 2.6.1.13) [Homo sapiens OAT; Mus musculus Oat; Saccharomyces cerevisiae S288C CAR2; Arabidopsis thaliana DELTA-OAT; Bacillus subtilis subsp. subtilis str. 168 rocD]
   note: natural substrates
   ids: KEGG R02283; MetaCyc ACETYLORNTRANSAM-RXN; SABIO-RK 2248; BRENDA BR48055
5. carbamoyl phosphate + N2-acetyl-L-ornithine = phosphate + N-acetyl-L-citrulline
   enzyme: N-succinylornithine carbamoyltransferase (EC 2.1.3.11); N-acetylornithine carbamoyltransferase (EC 2.1.3.9)
   note: natural substrates
   ids: KEGG R07245; MetaCyc 2.1.3.9-RXN; BRENDA BR48711
6. 2-(Nomega-L-arginino)succinate = fumarate + L-arginine
   enzyme: argininosuccinate lyase (EC 4.3.2.1) [Homo sapiens ASL; Mus musculus Asl; Saccharomyces cerevisiae S288C ARG4; Escherichia coli K-12 argH; Arabidopsis thaliana At5g10920; Bacillus subtilis subsp. subtilis str. 168 argH]; adenylosuccinate lyase (EC 4.3.2.2) [Homo sapiens ADSL; Mus musculus Adsl; Saccharomyces cerevisiae S288C ADE13; Escherichia coli K-12 purB; Bacillus subtilis subsp. subtilis str. 168 purB]
   note: natural substrates
   ids: KEGG R01086; MetaCyc ARGSUCCINLYA-RXN; SABIO-RK 573; BRENDA BR3431
7. L-glutamyl 5-phosphate + NADPH + H+ = L-glutamate 5-semialdehyde + phosphate + NADP+
   enzyme: glutamate-5-semialdehyde dehydrogenase (EC 1.2.1.41) [Homo sapiens ALDH18A1; Mus musculus Aldh18a1; Saccharomyces cerevisiae S288C PRO2; Escherichia coli K-12 proA; Arabidopsis thaliana P5CSA, P5CSB; Bacillus subtilis subsp. subtilis str. 168 proA]
   note: natural substrates
   ids: KEGG R03313; MetaCyc GLUTSEMIALDEHYDROG-RXN; SABIO-RK 3127; BRENDA BR36782
8. acetyl-CoA + L-glutamate = CoA + N-acetyl-L-glutamate
   enzyme: amino-acid N-acetyltransferase (EC 2.3.1.1) [Homo sapiens NAGS; Mus musculus Nags; Saccharomyces cerevisiae S288C ARG7, ARG2; Escherichia coli K-12 argA; Arabidopsis thaliana At2g37500, NAGS1, NAGS2; Bacillus subtilis subsp. subtilis str. 168 argJ]; aspartate N-acetyltransferase (EC 2.3.1.17) [Homo sapiens ASPNAT; Mus musculus Aspnat]; phosphinothricin acetyltransferase (EC 2.3.1.183) [Bacillus subtilis subsp. subtilis str. 168 ywnH]; acetylglutamate kinase (EC 2.7.2.8) [Saccharomyces cerevisiae S288C ARG5,6; Escherichia coli K-12 argB; Arabidopsis thaliana NAGK; Bacillus subtilis subsp. subtilis str. 168 argB]; carbamoyl-phosphate synthase (ammonia) (EC 6.3.4.16) [Homo sapiens CPS1, CAD; Mus musculus Cps1, Cad; Saccharomyces cerevisiae S288C CPA2, URA2; Escherichia coli K-12 carB; Arabidopsis thaliana CARB; Bacillus subtilis subsp. subtilis str. 168 pyrAB, carB]
   note: natural substrates
   ids: KEGG R00259; MetaCyc N-ACETYLTRANSFER-RXN; SABIO-RK 764; BRENDA BR43962
9. succinyl-CoA + L-arginine = CoA + N2-succinyl-L-arginine
   enzyme: arginine N-succinyltransferase (EC 2.3.1.109) [Escherichia coli K-12 astA]
   note: natural substrates
   ids: KEGG R00832; MetaCyc ARGININE-N-SUCCINYLTRANSFERASE-RXN; BRENDA BR43973
10. N2-succinyl-L-ornithine + 2-oxoglutarate = N-succinyl-L-glutamate 5-semialdehyde + L-glutamate
   enzyme: acetylornithine transaminase (EC 2.6.1.11) [Saccharomyces cerevisiae S288C ARG8; Escherichia coli K-12 argD; Arabidopsis thaliana WIN1; Bacillus subtilis subsp. subtilis str. 168 argD]; succinylornithine transaminase (EC 2.6.1.81) [Escherichia coli K-12 astC]
   note: natural substrates
   ids: KEGG R04217; MetaCyc SUCCORNTRANSAM-RXN; BRENDA BR48672
11. L-arginine + 2-oxoglutarate + O2 = (3S)-3-hydroxy-L-arginine + succinate + CO2
   enzyme: L-arginine hydroxylase (EC 1.14.11.41)
   note: L-arginine beta-hydroxylase, vioC; natural substrates
   ids: KEGG R09363; MetaCyc RXN-14542; BRENDA BR50571
12. L-arginine + 2-oxoglutarate = 2-oxo-5-guanidinopentanoate + L-glutamate
   enzyme:  (EC 2.6.1); branched-chain-amino-acid transaminase (EC 2.6.1.42) [Homo sapiens BCAT1, BCAT2; Mus musculus Bcat1, Bcat2; Saccharomyces cerevisiae S288C BAT1, BAT2; Escherichia coli K-12 ilvE; Arabidopsis thaliana BCAT1, BCAT2, BCAT3, BCAT5, BCAT6; Bacillus subtilis subsp. subtilis str. 168 ilvE, ilvK]; no enzyme assigned
   note: natural substrates
   ids: MetaCyc RXN-7564; SABIO-RK 13596; BRENDA BS356596
13. L-arginine + pyruvate = 5-guanidino-2-oxopentanoate + L-alanine
   enzyme: (R)-3-amino-2-methylpropionate-pyruvate transaminase (EC 2.6.1.40) [Homo sapiens AGXT2; Mus musculus Agxt2]; serine-pyruvate transaminase (EC 2.6.1.51) [Homo sapiens AGXT; Mus musculus Agxt; Arabidopsis thaliana AGT1]; arginine-pyruvate transaminase (EC 2.6.1.84)
   note: natural substrates
   ids: KEGG R08197; MetaCyc RXN-8956; BRENDA BR48810
14. ATP + L-arginine + tRNAArg = AMP + diphosphate + L-arginyl-tRNAArg
   enzyme: arginine-tRNA ligase (EC 6.1.1.19) [Homo sapiens RARS1, RARS2; Mus musculus Rars1, Rars2; Saccharomyces cerevisiae S288C YDR341C, MSR1; Escherichia coli K-12 argS; Arabidopsis thaliana At1g66530, EMB1027; Bacillus subtilis subsp. subtilis str. 168 argS]; lysine-tRNA ligase (EC 6.1.1.6) [Homo sapiens KARS1; Mus musculus Kars1; Saccharomyces cerevisiae S288C KRS1, MSK1; Escherichia coli K-12 lysS, lysU; Arabidopsis thaliana At3g11710, OVA5; Bacillus subtilis subsp. subtilis str. 168 lysS]
   note: natural substrates
   ids: KEGG R03646; SABIO-RK 407; BRENDA BR49
15. ATP + L-glutamate = ADP + L-glutamate 5-phosphate
   enzyme: glutamate 5-kinase (EC 2.7.2.11) [Homo sapiens ALDH18A1; Mus musculus Aldh18a1; Saccharomyces cerevisiae S288C PRO1; Escherichia coli K-12 proB; Arabidopsis thaliana P5CSA, P5CSB; Bacillus subtilis subsp. subtilis str. 168 proB, proJ]
   note: natural substrates
   ids: KEGG R00239; MetaCyc GLUTKIN-RXN; SABIO-RK 752; BRENDA BR47821
16. L-ornithine = L-proline + NH3
   enzyme: ornithine cyclodeaminase (EC 4.3.1.12)
   note: natural substrates
   ids: KEGG R00671; MetaCyc ORNITHINE-CYCLODEAMINASE-RXN; SABIO-RK 1051; BRENDA BR3424
17. ATP + N-acetyl-L-glutamate = ADP + N-acetyl-L-glutamyl 5-phosphate
   enzyme: acetylglutamate kinase (EC 2.7.2.8) [Saccharomyces cerevisiae S288C ARG5,6; Escherichia coli K-12 argB; Arabidopsis thaliana NAGK; Bacillus subtilis subsp. subtilis str. 168 argB]
   note: natural substrates
   ids: KEGG R02649; MetaCyc ACETYLGLUTKIN-RXN; SABIO-RK 2545; BRENDA BR47830
18. N-acetyl-L-glutamate 5-semialdehyde + NADP+ + phosphate = N-acetyl-L-glutamyl 5-phosphate + NADPH + H+
   enzyme: N-acetyl-gamma-glutamyl-phosphate reductase (EC 1.2.1.38) [Saccharomyces cerevisiae S288C ARG5,6; Escherichia coli K-12 argC; Arabidopsis thaliana At2g19940; Bacillus subtilis subsp. subtilis str. 168 argC]
   note: natural substrates
   ids: KEGG R03443; MetaCyc N-ACETYLGLUTPREDUCT-RXN; BRENDA BR36780
19. N-acetyl-L-citrulline + H2O = L-citrulline + acetate
   enzyme: acetylornithine deacetylase (EC 3.5.1.16) [Escherichia coli K-12 argE; Arabidopsis thaliana At4g17830]; acetylcitrulline deacetylase (EC 3.5.1.B4)
   note: natural substrates
   ids: KEGG R09107; MetaCyc RXN-7933; BRENDA BR48939,BS394032
20. L-arginine + H2O = L-ornithine + urea
   enzyme: arginase (EC 3.5.3.1) [Homo sapiens ARG1, ARG2, AGMAT; Mus musculus Arg1, Arg2, Agmat; Saccharomyces cerevisiae S288C CAR1; Arabidopsis thaliana ARGAH1, ARGAH2; Bacillus subtilis subsp. subtilis str. 168 rocF]; guanidinobutyrase (EC 3.5.3.7) [Homo sapiens AGMAT; Mus musculus Agmat]
   note: natural substrates
   ids: KEGG R00551; MetaCyc ARGINASE-RXN; SABIO-RK 574; BRENDA BR19260
21. L-arginine + H2O = L-citrulline + NH3
   enzyme: protein-arginine deiminase (EC 3.5.3.15) [Homo sapiens PADI1, PADI2, PADI3, PADI4; Mus musculus Padi1, Padi2, Padi3, Padi4]; arginine deiminase (EC 3.5.3.6)
   note: natural substrates
   ids: KEGG R00552; MetaCyc ARGININE-DEIMINASE-RXN; SABIO-RK 97; BRENDA BR22730,BS369889
22. L-arginine + O2 = 4-guanidinobutanamide + CO2 + H2O
   enzyme: arginine 2-monooxygenase (EC 1.13.12.1); lysine 2-monooxygenase (EC 1.13.12.2)
   note: natural substrates
   ids: KEGG R00559; MetaCyc ARGININE-2-MONOOXYGENASE-RXN; BRENDA BR40466
23. L-arginine + H2O + O2 = 5-guanidino-2-oxopentanoate + NH3 + H2O2
   enzyme: L-lysine oxidase (EC 1.4.3.14); L-amino-acid oxidase (EC 1.4.3.2) [Homo sapiens IL4I1; Mus musculus Il4i1; Bacillus subtilis subsp. subtilis str. 168 yobN]; L-arginine oxidase (EC 1.4.3.25) [Homo sapiens IL4I1; Mus musculus Il4i1]
   note: natural substrates
   ids: MetaCyc ARG-OXIDATION-RXN; SABIO-RK 968; BRENDA BR51927
24. N2-succinyl-L-arginine + 2 H2O = N2-succinyl-L-ornithine + 2 NH3 + CO2
   enzyme: N-succinylarginine dihydrolase (EC 3.5.3.23) [Escherichia coli K-12 astB]
   note: natural substrates
   ids: KEGG R04189; MetaCyc SUCCARGDIHYDRO-RXN; BRENDA BR48703
25. N-succinyl-L-glutamate 5-semialdehyde + NAD+ + H2O = N-succinyl-L-glutamate + NADH + H+
   enzyme: succinylglutamate-semialdehyde dehydrogenase (EC 1.2.1.71) [Escherichia coli K-12 astD]
   note: natural substrates
   ids: KEGG R05049; MetaCyc SUCCGLUALDDEHYD-RXN; BRENDA BR48653
26. 5-guanidino-2-oxopentanoate = 4-guanidinobutanal + CO2
   enzyme: 5-guanidino-2-oxopentanoate decarboxylase (EC 4.1.1.75)
   note: natural substrates
   ids: KEGG R03178; MetaCyc 4.1.1.75-RXN; BRENDA BR336
27. N-succinyl-L-glutamate + H2O = succinate + L-glutamate
   enzyme: succinylglutamate desuccinylase (EC 3.5.1.96) [Escherichia coli K-12 astE]
   note: natural substrates
   ids: KEGG R00411; MetaCyc SUCCGLUDESUCC-RXN; BRENDA BR48702
28. 4-guanidinobutanal + NAD+ + H2O = 4-guanidinobutanoate + NADH + H+
   enzyme: aminobutyraldehyde dehydrogenase (EC 1.2.1.19) [Homo sapiens ALDH1A1, ALDH9A1, ALDH2; Mus musculus Aldh1a1, Aldh9a1, Aldh2; Escherichia coli K-12 patD, puuC; Arabidopsis thaliana ALDH10A8, ALDH10A9]; aldehyde dehydrogenase (NAD+) (EC 1.2.1.3) [Homo sapiens ALDH1A1, ALDH1B1, ALDH3A2, ALDH3B2, ALDH7A1, ALDH9A1, ALDH2; Mus musculus Aldh1a1, Aldh1a7, Aldh1b1, Aldh3a2, Aldh3b2, Aldh3b3, Aldh7a1, Aldh9a1, Aldh2; Saccharomyces cerevisiae S288C ALD2, ALD3, HFD1; Arabidopsis thaliana ALDH22A1, ALDH2B4, ALDH2B7, ALDH2C4, ALDH3F1, ALDH3H1, ALDH3I1, ALDH7B4; Bacillus subtilis subsp. subtilis str. 168 ywdH, aldX, dhaS, aldY]; 4-trimethylammoniobutyraldehyde dehydrogenase (EC 1.2.1.47) [Homo sapiens ALDH9A1; Mus musculus Aldh9a1; Arabidopsis thaliana ALDH10A8, ALDH10A9]; gamma-guanidinobutyraldehyde dehydrogenase (EC 1.2.1.54) [Arabidopsis thaliana ALDH10A8, ALDH10A9]; betaine-aldehyde dehydrogenase (EC 1.2.1.8) [Homo sapiens ALDH7A1; Mus musculus Aldh7a1; Escherichia coli K-12 betA, betB; Arabidopsis thaliana ALDH10A8, ALDH10A9; Bacillus subtilis subsp. subtilis str. 168 gbsA]
   note: natural substrates
   ids: KEGG R03177; MetaCyc 1.2.1.54-RXN; SABIO-RK 3007; BRENDA BR29413
29. 4-guanidinobutanoate + H2O = 4-aminobutanoate + urea
   enzyme: D-arginase (EC 3.5.3.10); Guanidinopropionase (EC 3.5.3.17) [Homo sapiens AGMAT; Mus musculus Agmat]; guanidinoacetase (EC 3.5.3.2); guanidinobutyrase (EC 3.5.3.7) [Homo sapiens AGMAT; Mus musculus Agmat]
   note: natural substrates
   ids: KEGG R01990; MetaCyc GUANIDINOBUTYRASE-RXN; SABIO-RK 2030; BRENDA BR22731
Gene names in square brackets are Swiss-Prot proteins with that EC number.

Pathway: arginine metabolism (BRENDA pathway; reactions matched in BKMS-react)